Interaction of Temperature and Photoperiod Increases Growth and Oil Content in the Marine Microalgae Dunaliella viridis
Interaction of Temperature and Photoperiod Increases Growth and Oil Content in the Marine Microalgae Dunaliella viridis . Soundarya Srirangan, et al. PLoS One. 2015;10(5):e0127562. PMC4437649, F11

The chart represents the RPKM pattern at 25°C under LD (blue lines) and LL (red lines) at 6, 16, 30, 40 and 54 hours. Compounds include: Glucose-6P, Glucose-6-phosphate; Glucose-1P, Glucose-1-phosphate; ADP-glucose, Adenosine diphosphate-glucose. Starch synthesis enzymes include: PGM, phosphoglucomutase; AGPase, ADP-glucose phosphorylase; SS, soluble starch synthase; GBSSI, granule bound starch synthase I; BE, 1,4-alpha-glucan branching enzyme; ISA, isoamylase; Pullulanase and HXK, Hexokinase. Starch degradation enzymes include: α-GWD, alpha-glucan water dikinase; α-AMY, alpha-amylase; O 1,6G, oligo-1,6-glucosidase; BAM, beta-amylase. Disproportionating enzymes include: DPE1 (plastid isoform) and DPE2 (Cytosolic isoform), α-1,4 glucanotransferases. Transporter include: MEX1, Maltose transporter 1. Expression data for the transcripts used in the pathway are provided in ().
